Organism: Paracidovorax citrulli (strain AAC00-1) (Acidovorax citrulli)

Sub-pathway: N-formimidoyl-L-glutamate from L-histidine
Step 1 of 3: Histidine ammonia-lyase, gene hutH (Aave_2965), UniProt A1TRE4, EC 4.3.1.3
  L-histidine = trans-urocanate + NH4(+) [RHEA:21232]
  Location: Cytoplasm
  Evidence for the pathway: by sequence model
Step 3 of 3: Imidazolonepropionase, gene hutI (Aave_2961), UniProt A1TRE0, EC 3.5.2.7
  4-imidazolone-5-propanoate + H2O = N-formimidoyl-L-glutamate [RHEA:23660]
  Cofactors: Zn(2+), Fe(3+)
  Location: Cytoplasm
  Evidence for the pathway: by sequence model

Pathway: L-histidine degradation into L-glutamate (amino-acid degradation) in Paracidovorax citrulli (strain AAC00-1) (Acidovorax citrulli).
